# UT receptor
Class: G protein-coupled receptor
Family: Urotensin receptor
Genes: human UTS2R; mouse Uts2r; rat Uts2r

Ligands:
1. Endogenous: urotensin II-related peptide [UTS2B|Uts2b|Uts2b] (agonist, full agonist; pIC50 8.6; human; PMID 14550283)
2. Endogenous: urotensin II-related peptide [UTS2B|Uts2b|Uts2b] (agonist, full agonist; pKd 9.6; human; PMID 17628210, 18710417)
3. Endogenous: urotensin-II [UTS2] (agonist, full agonist; pKi 8.6; human; PMID 10499587, 10548501, 10581185, 10559967)
4. Endogenous: urotensin-II [Uts2] (agonist, full agonist; pKi 8.8; rat; PMID 15852036)
5. Endogenous: urotensin-II [Uts2] (agonist, full agonist; pKi 8.4-8.6; mouse; PMID 11976263, 15852036)
6. AC-7954 (agonist, full agonist, selective; pKi 6.6; human; PMID 12408704, 15781415)
7. FL104 (agonist, full agonist, selective; pEC50 5.8-7.5; human; PMID 17112638, 19481466)
8. U-II-(4-11) (human) (agonist, full agonist, selective; pKi 9.6; human; PMID 12238917)
9. Urolinin (agonist, selective; pEC50 8.3; human; PMID 27791374)
10. [3-iodo-Tyr6]U-II-(4-11) (human) (agonist, selective; pEC50 8.7; human; PMID 12943190)
11. [125I]U-II (human) (agonist, full agonist; pKd 9.2; mouse; PMID 11976263)
12. [125I]U-II (human) (agonist, full agonist; pKd 9.2; rat; PMID 10499587)
13. [125I]U-II (human) (agonist, full agonist; pKd 9.4-9.6; human; PMID 10499587, 11015293, 17125276)
14. [Bz-Phe6]U-II (human) (agonist, full agonist; pKi 9.1; human; PMID 12495432)
15. [Pen5]U-(4-11) (human) (agonist, full agonist, selective; pKi 9.7; human; PMID 12238917)
16. urotensin-II [Uts2] (agonist, full agonist; pKi 8.5; human; PMID 15852036)
17. urotensin-II [UTS2] (agonist, full agonist; pKi 8.2-9.0; mouse; PMID 11976263, 15852036)
18. urotensin-II [UTS2] (agonist, full agonist; pKi 8.7; rat; PMID 15852036)
19. urotensin-II [Uts2] (agonist, full agonist; pKi 8.8; rat; PMID 15852036)
20. urotensin-II [Uts2] (agonist, full agonist; pKi 8.6; mouse; PMID 11976263, 15852036)
21. 4-Cl-cinnamoyl-c[DCys-4Pal-DTrp-Orn-Val-Cys]-His-amide (antagonist, inverse agonist; pKd 8.4; human; PMID 12535707)
22. BIM 23127 (antagonist; pKd 6.7; human; PMID 12770925)
23. DS37001789 (antagonist, selective; pIC50 9.1; human; PMID 30608334)
24. JNJ-39319202 (antagonist, selective; pKi 8.4; human; PMID 19731961)
25. RCI-0879 (antagonist, selective; pIC50 9.0; human; PMID 32745605)
26. S6716 (antagonist, inverse agonist, selective; pIC50 6.4; human; PMID 11960491)
27. SB-436811 (antagonist, selective; pKi 6.7; rat; PMID 15936190)
28. SB-611812 (antagonist, selective; pKi 6.6; human; PMID 16171813)
29. SB-706375 (antagonist; pKi 7.7; rat; PMID 15852036)
30. SB-706375 (antagonist, selective; pKi 8.0; human; PMID 15852036)
31. SB-706375 (antagonist; pKi 7.7; mouse; PMID 15852036)
32. SR101099 (antagonist, selective; pIC50 8.0; human; PMID 32332113)
33. [Cha6]U-II-(4-11) (antagonist, selective; pKi 6.4; rat; PMID 17125276)
34. [Orn5]URP (antagonist, selective; pKi 7.2; rat; PMID 18082287)
35. compound 1a [PMID: 18573659] (antagonist; pKi 8.4; human; PMID 18573659)
36. palosuran (antagonist, selective; pIC50 7.1; human; PMID 15146030)
37. tolyacetyl-c[DCys-Apa-DTrp-Orn-Val-Cys]-His-amide (antagonist; pKd 7.7; human; PMID 12535707)
38. urantide (antagonist, selective; pKi 8.3; human; PMID 14645137)
39. [125I]N-biotin-[Ahx0, Bpa3]U-II (human) (human; PMID 22044114)